Candidate Homo sapiens genes, from OCR of the figure and alias matching: IDO1, IDO2, KMO, KYNU, AHR, GPR35

Caption: Main pathways of TRP degradation, including relevant enzymes [modified after (, )]. Black arrows mark enzymatic reactions and dashed arrows include more than one catalytic reaction step. Metabolites analyzed in this study are shaded gray. The catabolism of TRP by the enzymes TDO, IDO1/IDO2 represents the rate-limiting step of the kynurenine pathway in which 95% of dietary TRP is oxidized. One percentage of dietary tryptophan for the synthesis of serotonin. Apart from neuromodulatory properties (not shown), KYNA is an agonist of the broadly expressed receptors GPR35 and AhR. Furthermore, KYNA functions as an ROS scavenger. KYNA production. In addition to the presented canonical pathway of KYNA formation, alternative routes of KYNA production, promoted by the presence of ROS, are described (). AADC, aromatic L-amino acid decarboxylase; AANAT, N-acetyltransferase; AhR, hydrocarbon receptor; AMO, anthranilate 3-monooxygenase; FOR, formamidase; GPR35: G-protein-coupled receptor 35; HAAO, 3-hydroxyanthranilic acid oxidase; HADO, 3-hydroxyanthranilic acid 3,4-dioxygenase; IDO, indolamine 2,3-dioxygenase; KAT, kynurenine aminotransferase; KMO, kynurenine 3-monooxygenase; KYNU, kynureninase; TDO, tryptophan 2,3-dioxygenase; TPH, tryptophan hydroxylase; ROS, reactive oxygen species.
Paper: The Immunomodulator 1-Methyltryptophan Drives Tryptophan Catabolism Toward the Kynurenic Acid Branch. Elisa Wirthgen, et al. Front Immunol. 2020;11:313. PMC7059861, F1
Pathway figure: Main pathways of TRP degradation, including relevant enzymes [modified after (, )]
